# ABS2 regulon

Organism: Arabidopsis thaliana
Source: AGRIS AtRegNet

Targets (1):
- PHB (AT2G34710), Homeobox-leucine zipper family protein / lipid-binding START domain-containing protein: direct, Taylor-Teeples et al. 2014, PMID 25533953

Regulator gene: AT2G36080, AP2/B3-like transcriptional factor family protein
